Text mining of the figure suggests these Homo sapiens genes: CDK6, CDK4, CDK2, SIRT1, WNT9A, GSK3B

Caption: Cellular signaling pathways involved in cell senescence in renal ageing. In renal ageing, cell senescence signaling pathways are activated not only by stress factors or diseases, such as AKI, hypertension, diabetes, and cytotoxic drugs, etc, but also by ageing per se. The key signaling cascades implicated in renal cell senescence are p53/p21CIP1 and p16INK4a/Rb pathways, which in turn inhibit CDK complexes and Rb phosphorylation. Ultimately, these signals execute cell senescence via Rb suppression of the activity of E2F, characterized by cell proliferation arrest, apoptosis/proliferation imbalance and secretion of SASP factors. Hence, the repair capacity declines and the ageing kidney becomes more susceptible to injury. Klotho and SIRT1 have been shown as main modulators of cell senescence and inhibit cell senescence through regulating p53/p21CIP1pathway. Whereas, Wnt9a accelerates renal fibrosis via promoting cell senescence signaling pathways, so does GSK3β. Abbreviations: AKI, acute kidney disease; CDK, cyclin-dependent kinase; GSK3β, glycogen synthase kinase 3β; Rb, retinoblastoma protein; SASP, senescence-associated secretory phenotype.
Paper: The ageing kidney: Molecular mechanisms and clinical implications. Yudong Fang, et al. Ageing Res Rev. ;63:101151-101151. PMC7595250, F2
Pathway figure: Cellular signaling pathways involved in cell senescence in renal ageing
